Nogales2020 - Genome-scale metabolic network of Pseudomonas putida (iJN1462) (BioModels BIOMD0000001093): Reactions with no subsystem (part 5 of 7)
Organism: Pseudomonas putida
1055 reactions and 483 genes.

628. Decenyl coa cis trans isomerization  cis dec 3 enoyl CoA
   1-decanoyl-CoA => Trans-Dec-2-enoyl-CoA  (cytosol)
   Genes: fadB [PP_2136]

629. 3 hydroxyacyl CoA dehydrogenase  3 oxo  9Z  octadecenyl CoA
   S 3 hydroxy 9Z octadecenyl CoA + NAD+ => 3 oxo 9Z octadecenyl CoA + H+ + NADH  (cytosol)
   Genes: fadBA [PP_2214] or fadB [PP_2136]

630. Acetyl CoA C acyltransferase  cis hexadec 7 enoyl CoA
   3 oxo 9Z octadecenyl CoA + CoA => Acetyl-CoA + Cis hexadec 7 enoyl CoA  (cytosol)
   Genes: pcaF-II [PP_2137] or PP_2215

631. 3 hydroxyacyl CoA dehydrogenase  3 oxo  7Z  hexadecenyl CoA
   S 3 hydroxy 7Z hexadecenyl CoA + NAD+ => 3 oxo 7Z hexadecenyl CoA + H+ + NADH  (cytosol)
   Genes: fadBA [PP_2214] or fadB [PP_2136]

632. Acetyl CoA C acyltransferase  cis tetradec 5 enoyl CoA
   3 oxo 7Z hexadecenyl CoA + CoA => Acetyl-CoA + Cis tetradec 5 enoyl CoATetradecenoyl CoA n C141d5CoA  (cytosol)
   Genes: pcaF-II [PP_2137] or PP_2215

633. 3 hydroxyacyl CoA dehydrogenase  3 oxo  5Z  tetradecenyl CoA
   3-hydroxy-(5Z)-dodecenoyl-CoA + NAD+ => 3 oxo 5Z tetradecenyl CoA + H+ + NADH  (cytosol)
   Genes: fadBA [PP_2214] or fadB [PP_2136]

634. Acetyl CoA C acyltransferase  cis dodedec 3 enoyl CoA  C121d3
   3 oxo 5Z tetradecenyl CoA + CoA => Acetyl-CoA + Cis dodedec 3 enoyl CoAdodedecenoyl CoA n C121d3CoA  (cytosol)
   Genes: pcaF-II [PP_2137] or PP_2215

635. Dodecenyl coa cis trans isomerization  cis dodec 3 enoyl CoA
   Cis dodedec 3 enoyl CoAdodedecenoyl CoA n C121d3CoA => Trans-Dodec-2-enoyl-CoA  (cytosol)
   Genes: fadB [PP_2136]

636. 3 hydroxyacyl CoA dehydrogenase  3 oxo  6Z  octadecenyl CoA
   S 3 hydroxy 6Z octadecenyl CoA + NAD+ => 3 oxo 6Z octadecenyl CoA + H+ + NADH  (cytosol)
   Genes: fadBA [PP_2214] or fadB [PP_2136]

637. Acetyl CoA C acyltransferase  cis hexadec 4 enoyl CoA
   3 oxo 6Z octadecenyl CoA + CoA => Acetyl-CoA + Cis hexadec 4 enoyl CoA  (cytosol)
   Genes: pcaF-II [PP_2137] or PP_2215

638. 3 hydroxyacyl CoA dehydrogenase  3 oxo  4Z  hexadecenyl CoA
   S 3 hydroxy 4Z hexadecenyl CoA + NAD+ => 3 oxo 4Z hexadecenyl CoA + H+ + NADH  (cytosol)
   Genes: fadBA [PP_2214] or fadB [PP_2136]

639. Acetyl CoA C acyltransferase  cis tetradec 2 enoyl CoA
   3 oxo 4Z hexadecenyl CoA + CoA => Acetyl-CoA + Cis tetradec 2 enoyl CoATetradecenoyl CoA n C141 2Z CoA  (cytosol)
   Genes: pcaF-II [PP_2137] or PP_2215

640. 3 hydroxyacyl CoA dehydrogenase  3 oxo  9Z 12Z  octadec dienyl CoA
   S 3 hydroxy 9Z 12Z octadecedienyl CoA + NAD+ => 3 oxo 9Z 12Z octadec dienyl CoA + H+ + NADH  (cytosol)
   Genes: fadBA [PP_2214] or fadB [PP_2136]

641. Acetyl CoA C acyltransferase  cis cis hexadec 7 10 dienoyl CoA
   3 oxo 9Z 12Z octadec dienyl CoA + CoA => Acetyl-CoA + Cis cis hexadec 7 10 dienoyl CoA  (cytosol)
   Genes: pcaF-II [PP_2137] or PP_2215

642. 3 hydroxyacyl CoA dehydrogenase  3 oxo  7Z 10Z  hexadec dienyl CoA
   3-hydroxy-(7Z,10Z)-hexadecadienoyl-CoA + NAD+ => 3-oxo-(7Z,10Z)-hexadecadienoyl-CoA + H+ + NADH  (cytosol)
   Genes: fadBA [PP_2214] or fadB [PP_2136]

643. Acetyl CoA C acyltransferase  cis cis tetradec 5 8 dienoyl CoA
   3-oxo-(7Z,10Z)-hexadecadienoyl-CoA + CoA => Acetyl-CoA + Cis cis tetradec 5 8 dienoyl CoA  (cytosol)
   Genes: pcaF-II [PP_2137] or PP_2215

644. 3 hydroxyacyl CoA dehydrogenase  3 oxo  5Z 8Z  tetradec dienyl CoA
   S 3 hydroxy 5Z 8Z tetradecedienyl CoA + NAD+ => 3 oxo 5Z 8Z tetradec dienyl CoA + H+ + NADH  (cytosol)
   Genes: fadBA [PP_2214] or fadB [PP_2136]

645. Acetyl CoA C acyltransferase  cis cis dodedec 3 6 dienoyl CoA
   3 oxo 5Z 8Z tetradec dienyl CoA + CoA => Acetyl-CoA + Cis cis dodedec 3 6 dienoyl CoA  (cytosol)
   Genes: pcaF-II [PP_2137] or PP_2215

646. Cis trans isomerization  cis trans isomerization  3Z 6Z dodec dienoyl CoA
   Cis cis dodedec 3 6 dienoyl CoA => Trans cis dodedec 2 6 dienoyl CoA  (cytosol)
   Genes: fadB [PP_2136]

647. 3 hydroxyacyl CoA dehydrogenase  3 oxo  6Z  dodedecenyl CoA
   S 3 hydroxy 6Z dodedecenyl CoA + NAD+ => 3 oxo 6Z dodedecenyl CoA + H+ + NADH  (cytosol)
   Genes: fadBA [PP_2214] or fadB [PP_2136]

648. Acetyl CoA C acyltransferase  4 cis decenoyl CoA
   3 oxo 6Z dodedecenyl CoA + CoA => Acetyl-CoA + 4 cis decenoyl CoA  (cytosol)
   Genes: pcaF-II [PP_2137] or PP_2215

649. 3 hydroxyacyl CoA dehydrogenase  3 oxo  4Z  decenyl CoA
   3 Hydroxy 4Z decenoyl CoA + NAD+ => 3 oxo 4Z decenoyl CoA + H+ + NADH  (cytosol)
   Genes: fadBA [PP_2214] or fadB [PP_2136]

650. 3-hydroxyacyl-CoA dehydrogenase (3-oxooctadecanoyl-CoA), EC 1.1.1.35
   (S)-3-Hydroxyoctadecanoyl-CoA + NAD+ => 3-Oxooctadecanoyl-CoA + H+ + NADH  (cytosol)
   Genes: fadB [PP_2136] or PP_2217

651. Acetyl-CoA acyltransferase (hexadecanoyl-CoA), (r)
   3-Oxooctadecanoyl-CoA + CoA => Acetyl-CoA + Palmitoyl-CoA (n-C16:0CoA)  (cytosol)
   Genes: pcaF-II [PP_2137] or PP_2215

652. Homocysteine Methyltransferase, EC 2.1.1.10
   L-Homocysteine + S-Methyl-L-methionine => H+ + 2 L-Methionine  (cytosol)
   Genes: PP_0658

653. Histidinol dehydrogenase, EC 1.1.1.23
   H2O + L-Histidinol + 2 NAD+ => 3 H+ + L-Histidine + 2 NADH  (cytosol)
   Genes: hisD [PP_0966]

654. Hydroxymethylpyrimidine kinase (ATP), EC 2.7.1.49
   4-Amino-5-hydroxymethyl-2-methylpyrimidine + ATP => 4-Amino-2-methyl-5-phosphomethylpyrimidine + ADP + H+  (cytosol)
   Genes: thiD [PP_4782]

655. 2 hydroxymuconic semi aldehyde, EC 3.7.1.9
   2-Hydroxymuconate semialdehyde + H2O => Formate + 2 H+ + 2-Oxopent-4-enoate  (cytosol)
   Genes: pWW0_095

656. 2-oxopent-4-enoate hydratase, EC 4.2.1.80
   H2O + 2-Oxopent-4-enoate => 4-Hydroxy-2-oxopentanoate  (cytosol)
   Genes: pWW0_094

657. 2 hydroxymuconic semi aldehyde  m xylene, EC 3.7.1.-
   2-Hydroxy-6-keto-2,4-heptadienoate + H2O => Acetate + H+ + 2-Oxopent-4-enoate  (cytosol)
   Genes: pWW0_095

658. Heme oxygenase 1, EC 1.14.99.3
   5 H+ + 3 NADPH + 3 O2 + Protoheme => Biliverdin cytosol + Carbon monoxide + Fe2+ + 3 H2O + 3 NADP+  (cytosol)
   Genes: hemO [PP_1005] or PP_2582

659. Valine dehydrogenase
   H2O + L-Isoleucine + NAD+ <=> (S)-3-Methyl-2-oxopentanoate + H+ + NADH + Ammonium  (cytosol)
   Genes: ldh [PP_4617]

660. 2-oxoisovalerate dehydrogenase (acylating; 3-methyl-2-oxopentanoate), EC 1.2.1.25
   (S)-3-Methyl-2-oxopentanoate + CoA + NAD+ => 2-Methylbutanoyl-CoA + CO2 + NADH  (cytosol)
   Genes: (bkdAA [PP_4401] and bkdAB [PP_4402]) and bkdB [PP_4403] and lpdV [PP_4404]

661. 2-oxoisovalerate dehydrogenase (acylating; 3-methyl-2-oxopentanoate), EC 1.3.99.3
   2-Methylbutanoyl-CoA + FAD => Trans-2-Methylbut-2-enoyl-CoA + FADH2  (cytosol)

662. Isovaleryl CoA synthetase
   3-Methylbutanoic acid + ATP + CoA => AMP + Isovaleryl-CoA + Diphosphate  (cytosol)
   Genes: PP_4063

663. 2-oxoisovalerate dehydrogenase (acylating; 4-methyl-2-oxopentaoate), EC 1.2.1.25
   4-Methyl-2-oxopentanoate + CoA + NAD+ <=> CO2 + Isovaleryl-CoA + NADH  (cytosol)
   Genes: (bkdAA [PP_4401] and bkdAB [PP_4402]) and bkdB [PP_4403] and lpdV [PP_4404]

664. Ketol-acid reductoisomerase (2,3-dihydroxy-3-methylbutanoate), EC 1.1.1.86, 1.1.1.383
   (R)-2,3-Dihydroxy-3-methylbutanoate + NADP+ <=> (S)-2-Acetolactate + H+ + NADPH  (cytosol)
   Genes: ilvC [PP_4678]

665. Ketol-acid reductoisomerase (2-Acetolactate), EC 1.1.1.86
   (S)-2-Aceto-2-hydroxybutanoate + H+ + NADPH <=> (R)-2,3-Dihydroxy-3-methylpentanoate + NADP+  (cytosol)
   Genes: ilvC [PP_4678]

666. 3-ketoacyl-CoA thiolase
   3-Oxohexanoyl-CoA + CoA => Acetyl-CoA + Butanoyl-CoA  (cytosol)
   Genes: pcaF-II [PP_2137] or PP_2215

667. 3-ketoacyl-CoA thiolase
   3-Oxooctanoyl-CoA + CoA => Acetyl-CoA + Hexanoyl-CoA (n-C6:0CoA)  (cytosol)
   Genes: pcaF-II [PP_2137] or PP_2215

668. Fatty-acid-CoA thioesterase (hexanoate)
   H2O + Hexanoyl-CoA (n-C6:0CoA) => CoA + H+ + Hexanoate (n-C6:0)  (cytosol)
   Genes: tesB [PP_4762]

669. Fatty acid  CoA ligase  hexanoate
   ATP + CoA + Hexanoate (n-C6:0) => AMP + Hexanoyl-CoA (n-C6:0CoA) + Diphosphate  (cytosol)
   Genes: fadD-I [PP_4549] or fadD-II [PP_4550]

670. 3-ketoacyl-CoA thiolase
   3-Oxodecanoyl-CoA + CoA => Acetyl-CoA + Octanoyl-CoA (n-C8:0CoA)  (cytosol)
   Genes: pcaF-II [PP_2137] or PP_2215

671. Fatty-acid-CoA thioesterase (octanoate)
   H2O + Octanoyl-CoA (n-C8:0CoA) => CoA + H+ + Octanoate (n-C8:0)  (cytosol)
   Genes: tesB [PP_4762]

672. Fatty-acid--CoA ligase (octanoate), EC 6.2.1.3
   ATP + CoA + Octanoate (n-C8:0) => AMP + Octanoyl-CoA (n-C8:0CoA) + Diphosphate  (cytosol)
   Genes: fadD-I [PP_4549] or fadD-II [PP_4550]

673. 3-ketoacyl-CoA thiolase
   3-Oxododecanoyl-CoA + CoA => Acetyl-CoA + Decanoyl-CoA (n-C10:0CoA)  (cytosol)
   Genes: pcaF-II [PP_2137] or PP_2215

674. Fatty-acid-CoA thioesterase (decanoate), EC 3.1.2.2
   Decanoyl-CoA (n-C10:0CoA) + H2O => CoA + Decanoate (n-C10:0) + H+  (cytosol)
   Genes: tesB [PP_4762]

675. Butyrate Coenzyme A Ligase
   ATP + CoA + Decanoate (n-C10:0) => AMP + Decanoyl-CoA (n-C10:0CoA) + Diphosphate  (cytosol)
   Genes: fadD-I [PP_4549] or fadD-II [PP_4550]

676. Butyrate Coenzyme A Ligase
   ATP + CoA + Decanoate (n-C10:0) => AMP + Decanoyl-CoA (n-C10:0CoA) + Diphosphate  (cytosol)
   Genes: PP_0763 or PP_3553 or pvdL [PP_4243] or fadD-I [PP_4549] or fadD-II [PP_4550]

677. 3-ketoacyl-CoA thiolase
   3-Oxotetradecanoyl-CoA + CoA => Acetyl-CoA + Dodecanoyl-CoA (n-C12:0CoA)  (cytosol)
   Genes: pcaF-II [PP_2137] or PP_2215

678. Fatty-acid-CoA thioesterase (dodecanoate), EC 3.1.2.2
   Dodecanoyl-CoA (n-C12:0CoA) + H2O => CoA + Dodecanoate (n-C12:0) + H+  (cytosol)
   Genes: tesB [PP_4762]

679. Long-Chain-Fatty-Acid Coenzyme A Ligase
   ATP + CoA + Dodecanoate (n-C12:0) => AMP + Dodecanoyl-CoA (n-C12:0CoA) + Diphosphate  (cytosol)
   Genes: fadD-I [PP_4549] or fadD-II [PP_4550]

680. 3-ketoacyl-CoA thiolase
   3-Oxohexadecanoyl-CoA + CoA => Acetyl-CoA + Tetradecanoyl-CoA (n-C14:0CoA)  (cytosol)
   Genes: pcaF-II [PP_2137] or PP_2215

681. Fatty-acid-CoA thioesterase (tetradecanoate), EC 3.1.2.2
   H2O + Tetradecanoyl-CoA (n-C14:0CoA) => CoA + H+ + Tetradecanoate (n-C14:0)  (cytosol)
   Genes: tesB [PP_4762]

682. Fatty acid  CoA ligase  tetradecanoate
   ATP + CoA + Tetradecanoate (n-C14:0) => AMP + Diphosphate + Tetradecanoyl-CoA (n-C14:0CoA)  (cytosol)
   Genes: fadD-I [PP_4549] or fadD-II [PP_4550]

683. 3-deoxy-manno-octulosonate-8-phosphatase, EC 3.1.3.45
   H2O + 3-Deoxy-D-manno-octulosonate 8-phosphate => 3-Deoxy-D-manno-2-octulosonate + Phosphate  (cytosol)
   Genes: kdsC [PP_0956]

684. 3-deoxy-manno-octulosonate cytidylyltransferase, EC 2.7.7.38
   CTP + 3-Deoxy-D-manno-2-octulosonate => CMP-3-deoxy-D-manno-octulosonate + Diphosphate  (cytosol)
   Genes: kdsB [PP_1902]

685. L-alanyl-gamma-L-glutamate peptidase, EC 3.4.13.18
   L-alanine-L-glutamate + H2O => L-Alanine + L-Glutamate  (cytosol)
   Genes: pepA [PP_0980] or pepN [PP_2017]

686. D-lactate dehydrogenase
   D-Lactate + Ubiquinone-8 => Pyruvate + Ubiquinol-8  (cytosol)
   Genes: dld2 [PP_4737] or (glcD [PP_3745] and glcE [PP_3746] and glcF [PP_3747])

687. L-Lactate dehydrogenase (ubiquinone), EC 1.1.2.3
   L-Lactate + Ubiquinone-8 => Pyruvate + Ubiquinol-8  (cytosol)
   Genes: lldD [PP_4736]

688. Malonyl-ACP decarboxylase, EC 4.1.1.87
   H+ + Malonyl-[acyl-carrier protein] => Acetyl-ACP + CO2  (cytosol)
   Genes: fabB [PP_4175]

689. Malonyl-CoA methyltransferase
   S-Adenosyl-L-methionine + Malonyl CoA => S-Adenosyl-L-homocysteine + Malonyl-CoA methyl ester  (cytosol)
   Genes: bioC [PP_0365]

690. 3-Oxo-glutaryl-[ACP] methyl ester synthase
   H+ + Malonyl-[acyl-carrier protein] + Malonyl-CoA methyl ester => CO2 + CoA + 3-Oxo-glutaryl-[acyl-carrier protein] methyl ester  (cytosol)
   Genes: PP_4379 or PP_4545

691. 3-Oxo-glutaryl-[ACP] methyl ester reductase
   H+ + NADPH + 3-Oxo-glutaryl-[acyl-carrier protein] methyl ester => 3-Hydroxyglutaryl-[acyl-carrier protein] methyl ester + NADP+  (cytosol)
   Genes: fabG [PP_1914]

692. Mycobactin reductase  fadh
   FADH2 + 2 Iron III chelated mycobactin T => FAD + 2 Fe2+ + 2 H+ + 2 Mycobactin T  (cytosol)

693. Mycobactin reductase  fmn
   2 Iron III chelated mycobactin T + Reduced FMN => 2 Fe2+ + FMN + 2 H+ + 2 Mycobactin T  (cytosol)

694. Mycobactin Fe loading reaction  spontaneous
   Iron (Fe3+) + Mycobactin T => Iron III chelated mycobactin T  (extracellular space)
   Genes: PP_s0001

695. Murein crosslinking transpeptidase 1A:(A2pm->D-ala) (periplasm)
   Two linked disacharide pentapeptide murein units (uncrosslinked, middle of chain) => D-Alanine + Two disacharide linked murein units, pentapeptide crosslinked tetrapeptide (A2pm->D-ala) (middle of chain)  (periplasm)
   Genes: mrcA [PP_5084] or mrcB [PP_4683] or mrdA-I [PP_3741] or mrdA-II [PP_4807] or ftsI [PP_1331]

696. Murein D,D-carboxypeptidase (murein5px4p) (periplasm), EC 3.4.16.4
   H2O + Two disacharide linked murein units, pentapeptide crosslinked tetrapeptide (A2pm->D-ala) (middle of chain) => D-Alanine + Two disacharide linked murein units, tetrapeptide corsslinked tetrapeptide (A2pm->D-ala) (middle of chain)  (periplasm)
   Genes: dacA [PP_4803] or dacB [PP_2098]

697. Murein D,D-endopeptidase (murein4px4p) (periplasm)
   H2O + Two disacharide linked murein units, tetrapeptide corsslinked tetrapeptide (A2pm->D-ala) (middle of chain) => Two linked disacharide tetrapeptide murein units (uncrosslinked, middle of chain)  (periplasm)
   Genes: dacB [PP_2098] or pbpG [PP_3794]

698. Murein L,D-carboxypeptidase (murein4p4p) (periplasm), EC 3.4.17.13
   H2O + Two linked disacharide tetrapeptide murein units (uncrosslinked, middle of chain) => D-Alanine + Two linked disacharide tetrapeptide and tripeptide murein units (uncrosslinked, middle of chain)  (periplasm)

699. Murein L,D-carboxypeptidase (murein4p3p) (periplasm), EC 3.4.17.13
   H2O + Two linked disacharide tetrapeptide and tripeptide murein units (uncrosslinked, middle of chain) => D-Alanine + Two linked disacharide tripeptide murein units (uncrosslinked, middle of chain)  (periplasm)

700. Murein lytic transglycosylase (murein3p3p) (periplasm)
   Two linked disacharide tripeptide murein units (uncrosslinked, middle of chain) => 2 N-Acetyl-D-glucosamine(anhydrous)N-Acetylmuramyl-tripeptide  (periplasm)
   Genes: mltB [PP_4805] or PP_4971 or PP_2130

701. N-Acetyl-D-glucosamine(anhydrous)N-Acetylmuramyl-tripeptide amidase (periplasm)
   N-Acetyl-D-glucosamine(anhydrous)N-Acetylmuramyl-tripeptide + H2O => L-alanine-D-glutamate-meso-2,6-diaminoheptanedioate + N-Acetyl-D-glucosamine(anhydrous)N-Acetylmuramic acid  (periplasm)
   Genes: amiC [PP_4897]

702. Murein lytic transglycosylase (murein4p3p) (periplasm)
   Two linked disacharide tetrapeptide and tripeptide murein units (uncrosslinked, middle of chain) => N-Acetyl-D-glucosamine(anhydrous)N-Acetylmuramyl-tripeptide + N-Acetyl-D-glucosamine(anhydrous)N-Acetylmuramyl-tetrapeptide  (periplasm)
   Genes: mltB [PP_4805] or PP_4971 or PP_2130

703. N-Acetyl-D-glucosamine(anhydrous)N-Acetylmuramyl-tetrapeptide amidase (periplasm)
   N-Acetyl-D-glucosamine(anhydrous)N-Acetylmuramyl-tetrapeptide + H2O => L-alanine-D-glutamate-meso-2,6-diaminoheptanedioate-D-alanine + N-Acetyl-D-glucosamine(anhydrous)N-Acetylmuramic acid  (periplasm)
   Genes: amiC [PP_4897]

704. Tetrapeptide L,D-carboxypeptidase (periplasm)
   L-alanine-D-glutamate-meso-2,6-diaminoheptanedioate-D-alanine + H2O => L-alanine-D-glutamate-meso-2,6-diaminoheptanedioate + D-Alanine  (periplasm)

705. N-Acetyl-D-glucosamine(anhydrous)N-Acetylmuramyl-tetrapeptide L,D-carboxypeptidase (periplasmic)
   N-Acetyl-D-glucosamine(anhydrous)N-Acetylmuramyl-tetrapeptide + H2O => D-Alanine + N-Acetyl-D-glucosamine(anhydrous)N-Acetylmuramyl-tripeptide  (periplasm)

706. Murein lytic transglycosylase (murein4p4p) (periplasm)
   Two linked disacharide tetrapeptide murein units (uncrosslinked, middle of chain) => 2 N-Acetyl-D-glucosamine(anhydrous)N-Acetylmuramyl-tetrapeptide  (periplasm)
   Genes: mltB [PP_4805] or PP_2130 or PP_4971

707. Murein D,D-endopeptidase (murein5px4p) (periplasm)
   H2O + Two disacharide linked murein units, pentapeptide crosslinked tetrapeptide (A2pm->D-ala) (middle of chain) => Two linked disacharide pentapeptide and tetrapeptide murein units (uncrosslinked, middle of chain)  (periplasm)
   Genes: dacB [PP_2098] or pbpG [PP_3794]

708. Murein D,D-carboxypeptidase (murein5p4p) (periplasm), EC 3.4.16.4
   H2O + Two linked disacharide pentapeptide and tetrapeptide murein units (uncrosslinked, middle of chain) => D-Alanine + Two linked disacharide tetrapeptide murein units (uncrosslinked, middle of chain)  (periplasm)
   Genes: dacA [PP_4803] or dacB [PP_2098]

709. Murein L,D-carboxypeptidase (murein5px4p) (periplasm), EC 3.4.17.13
   H2O + Two disacharide linked murein units, pentapeptide crosslinked tetrapeptide (A2pm->D-ala) (middle of chain) => D-Alanyl-D-alanine + Two disacharide linked murein units, tripeptide crosslinked tetrapeptide (A2pm->D-ala) (middle of chain)  (periplasm)

710. Murein D,D-endopeptidase (murein3px4p) (periplasm)
   H2O + Two disacharide linked murein units, tripeptide crosslinked tetrapeptide (A2pm->D-ala) (middle of chain) => Two linked disacharide tetrapeptide and tripeptide murein units (uncrosslinked, middle of chain)  (periplasm)
   Genes: dacB [PP_2098] or pbpG [PP_3794]

711. Murein crosslinking transpeptidase 1B:(A2pm->A2pm) (periplasm)
   Two linked disacharide pentapeptide murein units (uncrosslinked, middle of chain) => D-Alanyl-D-alanine + Two disacharide linked murein units, pentapeptide corsslinked tripeptide (A2pm->A2pm) (middle of chain)  (periplasm)
   Genes: mrcA [PP_5084] or mrcB [PP_4683]

712. Murein L,D-carboxypeptidase (murein5px3p) (periplasm), EC 3.4.17.13
   H2O + Two disacharide linked murein units, pentapeptide corsslinked tripeptide (A2pm->A2pm) (middle of chain) => D-Alanyl-D-alanine + Two disacharide linked murein units, tripeptide crosslinked tripeptide (A2pm->A2pm) (middle of chain)  (periplasm)

713. Murein L,D-endopeptidase (murein3px3p) (periplasm)
   H2O + Two disacharide linked murein units, tripeptide crosslinked tripeptide (A2pm->A2pm) (middle of chain) => Two linked disacharide tripeptide murein units (uncrosslinked, middle of chain)  (periplasm)

714. Murein L,D-endopeptidase (murein5px3p) (periplasm)
   H2O + Two disacharide linked murein units, pentapeptide corsslinked tripeptide (A2pm->A2pm) (middle of chain) => Two linked disacharide pentapeptide and tripeptide murein units (uncrosslinked, middle of chain)  (periplasm)

715. Murein D,D-carboxypeptidase (murein5p3p) (periplasm), EC 3.4.16.4
   H2O + Two linked disacharide pentapeptide and tripeptide murein units (uncrosslinked, middle of chain) => D-Alanine + Two linked disacharide tetrapeptide and tripeptide murein units (uncrosslinked, middle of chain)  (periplasm)
   Genes: dacB [PP_2098] or dacA [PP_4803]

716. Murein crosslinking transpeptidase 1A:(A2pm->D-ala) (periplasm)
   Three linked disacharide pentapeptide murein units (uncrosslinked, middle of chain) => 2 D-Alanine + Three disacharide linked murein units (pentapeptide crosslinked tetrapeptide (A2pm->D-ala) tetrapeptide corsslinked tetrapeptide (A2pm->D-ala)) (middle of chain)  (periplasm)
   Genes: ftsI [PP_1331] or mrcA [PP_5084] or mrdA-I [PP_3741] or mrcB [PP_4683]

717. Murein D,D-carboxypeptidase (murein5px4px4p) (periplasm), EC 3.4.16.4
   H2O + Three disacharide linked murein units (pentapeptide crosslinked tetrapeptide (A2pm->D-ala) tetrapeptide corsslinked tetrapeptide (A2pm->D-ala)) (middle of chain) => D-Alanine + Three disacharide linked murein units (tetrapeptide crosslinked tetrapeptide (A2pm->D-ala) & tetrapeptide corsslinked tetrapeptide (A2pm->D-ala)) (middle of chain)  (periplasm)
   Genes: dacB [PP_2098] or dacA [PP_4803]

718. Murein D,D-endopeptidase (murein4px4px4p) (periplasm)
   H2O + Three disacharide linked murein units (tetrapeptide crosslinked tetrapeptide (A2pm->D-ala) & tetrapeptide corsslinked tetrapeptide (A2pm->D-ala)) (middle of chain) => Three disacharide linked murein units (tetrapeptide crosslinked tetrapeptide (A2pm->D-ala), one uncrosslinked tetrapaptide) (middle of chain)  (periplasm)
   Genes: dacB [PP_2098] or pbpG [PP_3794]

719. Murein lytic transglycosylase (murein4px4p4p) (periplasm)
   Three disacharide linked murein units (tetrapeptide crosslinked tetrapeptide (A2pm->D-ala), one uncrosslinked tetrapaptide) (middle of chain) => N-Acetyl-D-glucosamine(anhydrous)N-Acetylmuramyl-tetrapeptide + Two disacharide linked murein units, tetrapeptide corsslinked tetrapeptide (A2pm->D-ala) (middle of chain)  (periplasm)
   Genes: mltB [PP_4805] or PP_4971 or PP_2130

720. Murein D,D-carboxypeptidase (murein5p5p) (periplasm), EC 3.4.16.4
   H2O + Two linked disacharide pentapeptide murein units (uncrosslinked, middle of chain) => D-Alanine + Two linked disacharide pentapeptide and tetrapeptide murein units (uncrosslinked, middle of chain)  (periplasm)
   Genes: dacB [PP_2098] or dacA [PP_4803]

721. Malate dehydrogenase (ubiquinone 8 as acceptor)
   L-Malate + Ubiquinone-8 => Oxaloacetate + Ubiquinol-8  (cytosol)
   Genes: mqo-I [PP_0751] or mqo-II [PP_1251] or mqo-III [PP_2925]

722. Methylglutaconyl-CoA hydratase, EC 4.2.1.18
   3-Methylglutaconyl-CoA + H2O => Hydroxymethylglutaryl CoA  (cytosol)
   Genes: liuC [PP_4066]

723. Hydroxymethylglutaryl-CoA lyase, EC 4.1.3.4
   Hydroxymethylglutaryl CoA => Acetoacetate + Acetyl-CoA  (cytosol)
   Genes: mvaB [PP_3540]

724. Murein L,D-carboxypeptidase (murein5p5p) (periplasm), EC 3.4.17.13
   H2O + Two linked disacharide pentapeptide murein units (uncrosslinked, middle of chain) => D-Alanyl-D-alanine + Two linked disacharide pentapeptide and tripeptide murein units (uncrosslinked, middle of chain)  (periplasm)

725. Muconate cycloisomerase, EC 5.5.1.1
   Cis,cis-Muconate + H+ <=> Mucolactone  (cytosol)
   Genes: catB [PP_3715]

726. Mucolactone isomerase, EC 5.3.3.4
   Mucolactone <=> 5-Oxo-4,5-dihydrofuran-2-acetate  (cytosol)
   Genes: catC [PP_3714]

727. Nicotinic acid 6 Hydroxylase
   Nicotinate + 0.5 O2 => 6-Hydroxynicotinate  (cytosol)
   Genes: nicA [PP_3947] and nicB [PP_3948]

728. N-acetylornithine deacetylase
   N-Acetyl-L-glutamate 5-semialdehyde + H2O => Acetate + L-Glutamate 5-semialdehyde  (cytosol)
   Genes: argE [PP_5186]

729. NADH dehydrogenase (ubiquinone-8 )
   H+ + NADH + Ubiquinone-8 => NAD+ + Ubiquinol-8  (cytosol)
   Genes: ndh [PP_0626] or PP_3720

730. NADH peroxidase, EC 1.11.1.1
   Hydrogen peroxide + H+ + NADH => 2 H2O + NAD+  (cytosol)
   Genes: ahpC [PP_2439] and ahpF [PP_2440]

731. NADPH Quinone Reductase (Ubiquinone-8)
   H+ + NADPH + Ubiquinone-8 => NADP+ + Ubiquinol-8  (cytosol)
   Genes: qor-II [PP_3606] or qor-I [PP_0072] or PP_3720

732. Nalpha-(beta-alanyl)-L-histidine hydrolase IR
   L-Carnosine + H2O => Beta-Alanine + L-Histidine  (cytosol)
   Genes: PP_3844 or PP_0203

733. NMN nucleosidase, EC 3.2.2.14
   H2O + NMN => H+ + Nicotinamide + Alpha-D-Ribose 5-phosphate  (cytosol)
   Genes: Nuh [PP_2460]

734. Nitric oxide dioxygenase, EC 1.14.12.17
   NADH + 2 Nitric oxide + 2 O2 => H+ + NAD+ + 2 Nitrate  (cytosol)
   Genes: hmp [PP_0808]

735. Nitric oxide dioxygenase, EC 1.14.12.17
   NADPH + 2 Nitric oxide + 2 O2 => H+ + NADP+ + 2 Nitrate  (cytosol)
   Genes: hmp [PP_0808]

736. 5'-nucleotidase (dIMP)
   DIMP C10H12N4O7P + H2O => Deoxyinosine + Phosphate  (cytosol)
   Genes: surE [PP_1620]

737. 5'-nucleotidase (dIMP) (periplasm)
   DIMP C10H12N4O7P + H2O => Deoxyinosine + Phosphate  (periplasm)
   Genes: ushA [PP_1414]

738. Nucleoside triphosphate pyrophosphorylase (datp), EC 3.6.1.19, 3.6.1.9
   DATP + H2O => DAMP + H+ + Diphosphate  (cytosol)
   Genes: mazG [PP_1657]

739. Nucleoside triphosphate pyrophosphorylase (dttp), EC 3.6.1.19, 3.6.1.9
   DTTP + H2O => DTMP + H+ + Diphosphate  (cytosol)
   Genes: mazG [PP_1657] or maf [PP_0936]

740. Nucleoside triphosphate tripolyhydrolase
   GTP + H2O => Guanosine + Inorganic triphosphate  (cytosol)
   Genes: dgt [PP_2102]

741. 2-Oxobutanoate dehydrogenase, cytosolic
   2-Oxobutanoate + CoA + NAD+ => CO2 + NADH + Propanoyl-CoA  (cytosol)

742. Ornithine carbamoyltransferase  catabolic
   L-Citrulline + H+ + Phosphate => Carbamoyl phosphate + Ornithine  (cytosol)
   Genes: arcB [PP_1000]

743. L ornithine 5 monooxygenase
   NADH + O2 + Ornithine => H2O + N5 hydroxyL ornithine + NAD+  (cytosol)
   Genes: pvdA [PP_3796]

744. 2-octaprenyl-6-methoxyphenol hydroxylase
   2-Octaprenyl-6-methoxyphenol + 0.5 O2 => 2-Octaprenyl-6-methoxy-1,4-benzoquinol  (cytosol)
   Genes: ubiH [PP_5199]

745. 2-Octaprenyl-6-methoxy-benzoquinol methylase, EC 2.1.1.201
   2-Octaprenyl-6-methoxy-1,4-benzoquinol + S-Adenosyl-L-methionine => 2-Octaprenyl-3-methyl-6-methoxy- 1,4-benzoquinol + S-Adenosyl-L-homocysteine + H+  (cytosol)
   Genes: ubiE [PP_5011]

746. 2-Octaprenyl-3-methyl-6-methoxy-1,4-benzoquinol hydroxylase
   2-Octaprenyl-3-methyl-6-methoxy- 1,4-benzoquinol + 0.5 O2 => 2-Octaprenyl-3-methyl-5-hydroxy-6-methoxy-1,4-benzoquinol  (cytosol)
   Genes: coq [PP_0427] or visC [PP_5197]

747. 3-Dimethylubiquinonol 3-methyltransferase, EC 2.1.1.64
   2-Octaprenyl-3-methyl-5-hydroxy-6-methoxy-1,4-benzoquinol + S-Adenosyl-L-methionine => S-Adenosyl-L-homocysteine + H+ + Ubiquinol-8  (cytosol)
   Genes: ubiG [PP_1765]

748. 2-Octaprenylphenol hydroxylase
   2-Octaprenylphenol + 0.5 O2 => 2-Octaprenyl-6-hydroxyphenol  (cytosol)
   Genes: ubiB [PP_5013]

749. 3-Oxo-pimeloyl-[ACP] methyl ester synthase
   Glutaryl-[acyl-carrier protein] methyl ester + H+ + Malonyl-[acyl-carrier protein] => Acyl carrier protein + CO2 + 3-Oxo-pimeloyl-[acyl-carrier protein] methyl ester  (cytosol)
   Genes: fabB [PP_4175]

750. 3-Oxo-pimeloyl-[ACP] methyl ester reductase
   H+ + NADPH + 3-Oxo-pimeloyl-[acyl-carrier protein] methyl ester => 3-Hydroxypimeloyl-[acyl-carrier protein] methyl ester + NADP+  (cytosol)
   Genes: fabG [PP_1914]

751. Pyridoxine 5'-phosphate synthase
   1-deoxy-D-xylulose 5-phosphate + NAD+ + O-Phospho-4-hydroxy-L-threonine => CO2 + 2 H2O + H+ + NADH + Pyridoxine 5'-phosphate + Phosphate  (cytosol)
   Genes: pdxA [PP_0402] and pdxJ [PP_1436]

752. Phosphatidylglycerol phosphate phosphatase (periplasm, n-C14:0), EC 3.1.3.27
   H2O + Phosphatidylglycerophosphate (didodecanoyl, n-C12:0) => Phosphatidylglycerol (didodecanoyl, n-C12:0) + Phosphate  (periplasm)
   Genes: pgpA [PP_0520]

753. Cardiolipin synthase (periplasmic, n-C12:0)
   2 Phosphatidylglycerol (didodecanoyl, n-C12:0) <=> Cardiolipin (tetradodecanoyl, n-C12:0) + Glycerol  (periplasm)
   Genes: clsA [PP_5364] or clsB [PP_3264]

754. Cardiolipin hydrolase (periplasm, n-C12:0)
   Cardiolipin (tetradodecanoyl, n-C12:0) + H2O => H+ + 1,2-didodecanoyl-sn-glycerol 3-phosphate + Phosphatidylglycerol (didodecanoyl, n-C12:0)  (periplasm)

755. Cardiolipin synthase (periplasmic, n-C14:0)
   2 Phosphatidylglycerol (ditetradecanoyl, n-C14:0) <=> Cardiolipin (tetratetradecanoyl, n-C14:0) + Glycerol  (periplasm)
   Genes: clsB [PP_3264] or clsA [PP_5364]

756. Cardiolipin hydrolase (periplasm, n-C14:0)
   Cardiolipin (tetratetradecanoyl, n-C14:0) + H2O => H+ + 1,2-ditetradecanoyl-sn-glycerol 3-phosphate + Phosphatidylglycerol (ditetradecanoyl, n-C14:0)  (periplasm)

757. Cardiolipin synthase (periplasmic, n-C14:1)
   2 Phosphatidylglycerol (ditetradec-7-enoyl, n-C14:1) <=> Cardiolipin (tetratetradec-7-enoyl, n-C14:1) + Glycerol  (periplasm)
   Genes: clsA [PP_5364] or clsB [PP_3264]

758. Cardiolipin hydrolase (periplasm, n-C14:1)
   Cardiolipin (tetratetradec-7-enoyl, n-C14:1) + H2O => H+ + 1,2-ditetradec-7-enoyl-sn-glycerol 3-phosphate + Phosphatidylglycerol (ditetradec-7-enoyl, n-C14:1)  (periplasm)

759. Cardiolipin synthase (periplasmic, n-C16:0)
   2 Phosphatidylglycerol (dihexadecanoyl, n-C16:0) <=> Cardiolipin (tetrahexadecanoyl, n-C16:0) + Glycerol  (periplasm)
   Genes: clsA [PP_5364] or clsB [PP_3264]

760. Cardiolipin hydrolase (periplasm, n-C16:0)
   Cardiolipin (tetrahexadecanoyl, n-C16:0) + H2O => H+ + 1,2-dihexadecanoyl-sn-glycerol 3-phosphate + Phosphatidylglycerol (dihexadecanoyl, n-C16:0)  (periplasm)

761. Apolipoprotein N-acyltransferase (phosphatidylglycerol, periplasm)
   Applipoprotein + Phosphatidylglycerol (dihexadecanoyl, n-C16:0) => 2-Acyl-sn-glycero-3-phosphoglycerol (n-C16:0) + Lipoprotein  (periplasm)
   Genes: lnt [PP_4790] and PP_5226

762. Phospholipase A1 (phosphatidylglycerol, n-C16:0) (periplasm)
   H2O + Phosphatidylglycerol (dihexadecanoyl, n-C16:0) => 2-Acyl-sn-glycero-3-phosphoglycerol (n-C16:0) + H+ + Hexadecanoate (n-C16:0)  (periplasm)

763. Phospholipase A2 (phosphatidylglycerol, n-C16:0) (periplasm)
   H2O + Phosphatidylglycerol (dihexadecanoyl, n-C16:0) => 1-Acyl-sn-glycero-3-phosphoglycerol (n-C16:0) + H+ + Hexadecanoate (n-C16:0)  (periplasm)

764. Lysophospholipase L1 (2-acylglycerophosphoglycerol, n-C16:0) (periplasm)
   1-Acyl-sn-glycero-3-phosphoglycerol (n-C16:0) + H2O => Glycerophosphoglycerol + H+ + Hexadecanoate (n-C16:0)  (periplasm)
   Genes: tesA [PP_2318]

765. Cardiolipin synthase (periplasmic, n-C16:1)
   2 Phosphatidylglycerol (dihexadec-9-enoyl, n-C16:1) <=> Cardiolipin (tetrahexadec-9-enoyl, n-C16:1) + Glycerol  (periplasm)
   Genes: clsA [PP_5364] or clsB [PP_3264]

766. Esterified fatty acid cistrans isomerase  clpn161
   Cardiolipin (tetrahexadec-9-enoyl, n-C16:1) <=> Cardiolipin tetrahexadec 9E enoyl n C161 trans  (periplasm)
   Genes: cti [PP_2376]

767. Cardiolipin hydrolase (periplasm, n-C16:1)
   Cardiolipin (tetrahexadec-9-enoyl, n-C16:1) + H2O => H+ + 1,2-dihexadec-9-enoyl-sn-glycerol 3-phosphate + Phosphatidylglycerol (dihexadec-9-enoyl, n-C16:1)  (periplasm)